# T-B+Severe combined immunodeficiency
KEGG disease H00091
Category: Primary immunodeficiency

Severe combined immunodeficiency (SCID) comprises a heterogeneous group of monogenic disorders that result in early-onset severe infections by a range of pathogens (such as bacteria, viruses and fungi). Typically, patients with SCID have a severe defect in T-cell differentiation, along with direct or indirect impairment of B-cell development and function. SCIDs with lack of circulating T cells but a normal number of B cells accounts for 30 to 50% of all cases of human SCIDs. The most frequent form of SCID, X-linked SCID (SCID-X1), is caused by mutations in the gamma-chain-encoding gene. Gamma-chain is a common subunit shared by several cytokine receptors. It results in an absence of both mature T lymphocytes and NK lymphocytes. The second most common variant is autosomal recessive and due to mutations of the JAK3 gene. IL-7R alpha gene mutations result in a pure T-cell deficiency. Rare cases of SCID consisting of pure T-cell deficiencies have been attributed to defects in key proteins involved in pre-TCR/TCR signaling. Deficiency in the CD45 phosphatase has been reported in two cases of SCID, while defects in CD3 delta, CD3 epsilon and CD3 zeta have also been described.

## Genes
JAK3 (Janus kinase 3)
(SCIDX1) IL2RG (interleukin 2 receptor subunit gamma)
(IMD8) CORO1A (coronin 1A)
(IMD18) CD3E (CD3 epsilon subunit of T-cell receptor complex)
(IMD19) CD3D (CD3 delta subunit of T-cell receptor complex)
(IMD25) CD247 (CD247 molecule)
(IMD49) BCL11B (BCL11 transcription factor B)
(IMD104) IL7R (interleukin 7 receptor)
(IMD105) PTPRC (protein tyrosine phosphatase receptor type C)
(IMD122) POLD3 (DNA polymerase delta 3, accessory subunit)

## Pathways
JAK-STAT signaling pathway (hsa04630)
T cell receptor signaling pathway (hsa04660)

## Networks
Nucleotide excision repair (nt06502)
Base excision repair (nt06504)
Double-strand break repair (nt06506)
JAK-STAT signaling (nt06518)
TCR/BCR signaling (nt06537)

## Parent group
Disorders of adaptive immunity
Primary immunodeficiency disease

## Classification
Human diseases in ICD-11 classification > 04 Diseases of the immune system > Primary immunodeficiencies > 4A01  Primary immunodeficiencies due to disorders of adaptive immunity
Pathway-based classification of diseases > Replication and repair > nt06504  Base excision repair
Pathway-based classification of diseases > Replication and repair > nt06502  Nucleotide excision repair
Pathway-based classification of diseases > Replication and repair > nt06506  Double-strand break repair
Pathway-based classification of diseases > Signal transduction > nt06518  JAK-STAT signaling
Pathway-based classification of diseases > Immune system > nt06537  TCR/BCR signaling

## Cross-references
ICD-11: 4A01.10
MeSH: D053632 C563440 C565712
OMIM: 600802 300400 615401 615615 615617 610163 617237 608971 619924 620869

## References
Fischer A et al. Severe combined immunodeficiency. A model disease for molecular immunology and therapy. Immunol Rev 203:98-109 (2005) doi:10.1111/j.0105-2896.2005.00223.x
Morra M et al. Genetic diagnosis of primary immune deficiencies. Immunol Allergy Clin North Am 28:387-412, x (2008) doi:10.1016/j.iac.2008.01.004
Geha RS et al. Primary immunodeficiency diseases: an update from the International Union of Immunological Societies Primary Immunodeficiency Diseases Classification Committee. J Allergy Clin Immunol 120:776-94 (2007) doi:10.1016/j.jaci.2007.08.053
Picard C et al. Primary Immunodeficiency Diseases: an Update on the Classification from the International Union of Immunological Societies Expert Committee for Primary Immunodeficiency 2015. J Clin Immunol 35:696-726 (2015) PMID:26482257 [IL2RG, JAK3, IL7R, PTPRC, CD3D, CD3E, CD247, CORO1A]
Macchi P et al. Mutations of Jak-3 gene in patients with autosomal severe combined immune deficiency (SCID). Nature 377:65-8 (1995) PMID:7659163 [JAK3]
Noguchi M et al. Interleukin-2 receptor gamma chain mutation results in X-linked severe combined immunodeficiency in humans. Cell 73:147-57 (1993) PMID:8462096 [SCIDX1]
Shiow LR et al. Severe combined immunodeficiency (SCID) and attention deficit hyperactivity disorder (ADHD) associated with a Coronin-1A mutation and a chromosome 16p11.2  deletion. Clin Immunol 131:24-30 (2009) PMID:19097825 [IMD8]
de Saint Basile G et al. Severe combined immunodeficiency caused by deficiency in either the delta or the epsilon subunit of CD3. J Clin Invest 114:1512-7 (2004) PMID:15546002 [IMD18 IMD19]
Rieux-Laucat F et al. Inherited and somatic CD3zeta mutations in a patient with T-cell deficiency. N Engl J Med 354:1913-21 (2006) PMID:16672702 [IMD25]
Punwani D et al. Multisystem Anomalies in Severe Combined Immunodeficiency with Mutant BCL11B. N Engl J Med 375:2165-2176 (2016) PMID:27959755 [IMD49]
Puel A et al. Defective IL7R expression in T(-)B(+)NK(+) severe combined immunodeficiency. Nat Genet 20:394-7 (1998) PMID:9843216 [IMD104]
Kung C et al. Mutations in the tyrosine phosphatase CD45 gene in a child with severe combined immunodeficiency disease. Nat Med 6:343-5 (2000) PMID:10700239 [IMD105]
Mehawej C et al. POLD3 deficiency is associated with severe combined immunodeficiency, neurodevelopmental delay, and hearing impairment. Clin Immunol 251:109326 (2023) PMID:37030525 [IMD122]
